N-acetylgalactosaminide alpha-2,6-sialyltransferase (sialyltransferase 7D)
KEGG ortholog K03374
Symbol: ST6GALNAC4
EC: 2.4.3.7

Reactions catalysed
* CMP-N-acetylneuraminate + alpha-N-Acetylneuraminyl-2,3-beta-D-galactosyl-1,3-N-acetyl-D-galactosaminyl-R <=> CMP + alpha-N-Acetylneuraminyl-2,3-beta-D-galactose-1,3-(alpha-N-acetylneuraminyl-2,6)-N-acetyl-D-galactosaminyl-R (R04635)
* CMP-N-acetylneuraminate + Sialyl T antigen <=> CMP + G00027 (R05914)
* CMP-N-acetylneuraminate + GM1b <=> CMP + GD1a (R05959)

Pathways
* Mucin type O-glycan biosynthesis (map00512)
* Glycosphingolipid biosynthesis - ganglio series (map00604)
* Metabolic pathways (map01100)

Functional classification
* KEGG Orthology (KO) > Brite Hierarchies > Protein families: metabolism > Glycosyltransferases
* Enzymes > 2. Transferases > 2.4  Glycosyltransferases > 2.4.3  Sialyltransferases > 2.4.3.7  alpha-N-acetylneuraminyl-2,3-beta-galactosyl-1,3-N-acetylgalactosaminide 6-alpha-sialyltransferase
* Glycosyltransferases > Terminal extension > Sialyltransferase
* Glycosyltransferase reactions [br08203.html] > Sialyltransferase reactions

Genes in model organisms
* Homo sapiens (human): ST6GALNAC4
* Mus musculus (house mouse): St6galnac4
* Rattus norvegicus (rat): St6galnac4
* Danio rerio (zebrafish): st6galnac4

Cross-references
* GO: 0047290
* CAZy: GT29

References
* Lee YC et al. Molecular cloning and functional expression of two members of mouse NeuAcalpha2,3Galbeta1,3GalNAc GalNAcalpha2,6-sialyltransferase family, ST6GalNAc  III and IV. J Biol Chem 274:11958-67 (1999) doi:10.1074/jbc.274.17.11958
